2,4-dichlorotoluene dihydrodiol (cpd22851) in ModelSEED biochemistry

formula C7H8Cl2O2, charge 0, mass 194.0; SMILES CC1=C(Cl)C=C(Cl)[C@@H](O)[C@H]1O; InChIKey VDFGOHREQMFVSY-NKWVEPMBSA-N

Synonyms: (1R,2S)-4,6-dichloro-3-methylcyclohexa-3,5-diene-1,2-diol; 4,6-dichloro-3-methyl-cis-1,2-dihydro-1,2-dihydroxycyclohexa-3,5-diene

MetaCyc CPD-10856

Formed in:
- NADH + O2 + H+ + 2,4-Dichlorotoluene => NAD + 2,4-dichlorotoluene dihydrodiol (rxn20848)
Consumed in:
- NAD + 2,4-dichlorotoluene dihydrodiol => NADH + H+ + 4,6-Dichloro-3-methylcatechol (rxn20851)